MNXR161956: Phospholipid: diacylglycerol acyltransferase (16:0/20:5(5Z,8Z,11Z,14Z,17Z)/18:2(9Z,12Z))

Reaction: 1,2-Diacyl-sn-glycerol(16:0/20:5(5Z,8Z,11Z,14Z,17Z)) (MNXM1091517) + Phosphatidylethanolamine(16:0/18:2(9Z,12Z)) (MNXM1093849) = Triacylglycerol (16:0/20:5(5Z,8Z,11Z,14Z,17Z)/18:2(9Z,12Z)) (MNXM1094181) + 1-hexadecanoyl-sn-glycero-3-phosphoethanolamine (MNXM32511)
Not balanced or not checked.

The same reaction in each source database:
- BiGG PLDAGAT_PALM_EPA_LNA_PE_10_c (Phospholipid: diacylglycerol acyltransferase (16:0/20:5(5Z,8Z,11Z,14Z,17Z)/18:2(9Z,12Z))): 1-Acyl-sn-glycero-3-phosphoethanolamine (n-C16:0) + Triacylglycerol (16:0/20:5(5Z,8Z,11Z,14Z,17Z)/18:2(9Z,12Z)) = 1,2-Diacyl-sn-glycerol(16:0/20:5(5Z,8Z,11Z,14Z,17Z)) + Phosphatidylethanolamine(16:0/18:2(9Z,12Z))
